# receptor
Organism: Homo sapiens
Source: Baccin2019, functional category of intercellular communication

Members (425):
- , ACKR2, ACKR3, ACKR4, ACVR1, ACVR1B, ACVR1C, ACVR2A, ACVR2B, ACVRL1, ADCY1, ADIPOR1, ADIPOR2, ADORA2B, ADRA2A, ADRA2B, ADRB3, AGTR1, AGTR2, ALK, ANXA1, APCDD1, APLNR, ASGR1, ASGR2, ATP6AP2, ATRN, AVPR1A, AVPR1B, AVPR2, AXL, BCAM, BDKRB2, BMPR1A, BMPR1B, BMPR2, BRS3, C3AR1, C5AR1, C5AR2, CALCR, CALCRL, CCKAR, CCKBR, CCR1, CCR10, CCR2, CCR3, CCR4, CCR5
- CCR6, CCR7, CCR8, CCR9, CCRL2, CD19, CD2, CD209, CD22, CD226, CD244, CD27, CD28, CD36, CD38, CD4, CD40, CD46, CD5, CD53, CD6, CD63, CD72, CD80, CD81, CD86, CD93, CD96, CDH10, CDH11, CDH13, CDH15, CDH2, CDH5, CDH7, CDON, CHRM1, CHRM3, CLEC4M, CNTFR, CNTN1, CNTNAP1, CRHR1, CRHR2, CSF1R, CSF2RA, CSF2RB, CSF3R, CSPG4, CX3CR1
- CXADR, CXCR1, CXCR2, CXCR3, CXCR5, CXCR6, DCBLD2, DCC, DDR1, DDR2, DLK2, DPP4, DRD2, EDA2R, EDAR, EDNRA, EDNRB, EGFR, EPHA1, EPHA2, EPHA4, EPHA7, EPHA8, EPHB1, EPHB2, EPHB3, EPHB4, EPOR, ERBB2, ERBB3, ERBB4, F2R, F2RL1, F2RL2, F2RL3, FAS, FAT4, FGFR1, FGFRL1, FLT4, FPR1, FPR2, FSHR, FXYD6, FZD1, FZD10, FZD2, FZD3, FZD4, FZD5
- FZD6, FZD7, FZD8, FZD9, GALR1, GALR2, GALR3, GCGR, GFRA1, GFRA2, GFRA3, GHRHR, GHSR, GIPR, GLP1R, GLP2R, GNAI2, GNRHR, GP1BA, GP9, GPC1, GPC3, GPC4, GPC5, GPIHBP1, GPR151, GPR37, GPR37L1, GRIN2C, GRIN2D, GRM1, GRM5, GRPR, GUCY2C, HAS2, HCRTR1, HCRTR2, HHIP, HJV, HLA-E, HMMR, HTR2A, HTR2C, HTR6, ICOS, IFITM1, IFITM2, IFITM3, IFNAR1, IFNAR2
- IFNGR1, IFNLR1, IGF2R, IL10RA, IL11RA, IL12RB1, IL12RB2, IL13RA1, IL13RA2, IL15RA, IL17RA, IL17RB, IL17RC, IL18R1, IL18RAP, IL1R1, IL1R2, IL1RAP, IL1RL1, IL1RL2, IL20RA, IL21R, IL22RA1, IL22RA2, IL27RA, IL2RA, IL2RB, IL2RG, IL31RA, IL3RA, IL4R, IL5RA, IL6ST, IL7R, IL9R, INSR, ITGB1, ITGB3, JAML, KCNJ10, KDR, KISS1R, KIT, KLB, KLRD1, KREMEN1, KREMEN2, LDLR, LEPR, LGR4
- LGR5, LHCGR, LIFR, LIN7C, LINGO1, LMBR1L, LPAR1, LPAR2, LPAR4, LRP11, LRP5, LRP8, LRRC4, LRRC4B, LSR, LTBR, MARCO, MC2R, MC3R, MC4R, MCAM, MCHR1, MERTK, MFRP, MRGPRX1, MRGPRX2, MRGPRX3, MRGPRX4, MTNR1A, MUSK, NECTIN2, NEGR1, NEO1, NGFR, NLGN1, NLGN2, NMBR, NMUR1, NMUR2, NOTCH1, NOTCH2, NOTCH3, NOTCH4, NPBWR1, NPFFR2, NPR1, NPR2, NPR3, NPSR1, NPY1R
- NPY2R, NPY4R, NPY4R2, NPY5R, NRP1, NRP2, NRSN1, NRXN1, NRXN2, NTNG2, NTRK1, NTRK2, NTRK3, NTSR1, NTSR2, OGFR, OLR1, OPRD1, OPRK1, OPRL1, OPRM1, OXTR, P2RY14, PDGFRA, PDGFRB, PECAM1, PLA2R1, PLAUR, PLGRKT, PLSCR2, PLXNA1, PLXNA2, PLXNA3, PLXNA4, PLXNB1, PLXNB2, PLXNC1, PLXND1, PRLHR, PROCR, PROKR2, PTCH1, PTCH2, PTGDR, PTGDR2, PTGIR, PTH1R, PTH2R, PTPRC, PTPRF
- PTPRK, PTPRZ1, QRFPR, RAMP1, RAMP2, RET, RGMB, RHAG, ROR1, ROR2, RTN4R, RTN4RL1, RXFP2, RXFP3, RXFP4, RYK, SCARB1, SDC1, SDC2, SDC3, SELL, SELP, SEMA4A, SEMA4B, SEMA4C, SEMA4D, SEMA4F, SEMA4G, SEMA6A, SEMA7A, SMO, SSTR1, SSTR2, SSTR3, SSTR5, TACR1, TACR2, TACR3, TFR2, TFRC, TGFBR1, TGFBR2, THBD, TIE1, TLR4, TLR9, TNFRSF10A, TNFRSF10B, TNFRSF11A, TNFRSF11B
- TNFRSF12A, TNFRSF13B, TNFRSF13C, TNFRSF14, TNFRSF17, TNFRSF18, TNFRSF19, TNFRSF1A, TNFRSF1B, TNFRSF21, TNFRSF8, TNFRSF9, TNFSF9, TREM2, TRHR, TSHR, TSPAN1, TYRO3, UNC5B, UNC5C, UTS2R, VIPR1, VIPR2, VLDLR, XCR1